Automatic matches of the figure's words to Homo sapiens gene names (unchecked): CHAD, VWF, CD4, MAK

Caption: The effects of perlecan deficiency on transcriptome changes in (A) the 1-day study groups and (B) the 7-day study groups. Venn diagrams show the number of DETs (Hypo vs. WT) and percentage of increased (red) or decreased (green) transcripts in both non-loaded and loaded bones. (C). Significant enrichment was found for ECM-receptor interaction and focal adhesion pathways in the cases of 1-day loaded (HL/WL) and/or 7-day non-loaded (HN/WN) and loaded (HL/WL) comparisons. (D) Suppression of ECM-receptor interaction pathway in Hypo bone following 1-day loading (1D HL/WL) was mainly due to decreased transcripts of ECM molecules. (E) Suppression of Focal adhesion pathway in Hypo bone following 7-day loading (7D HL/WL) was due to both decreased ECM and down-stream MLCK and MLC gene/gene groups. Box color: red ↑(increased transcripts); green ↓(decreased transcripts); white →(no change in transcript levels).
Paper: Perlecan/Hspg2 deficiency impairs bone’s calcium signaling and associated transcriptome in response to mechanical loading. Shaopeng Pei, et al. Bone. ;131:115078-115078. PMC6945981, F5
Pathway figure: Effects of perlecan deficiency on transcriptome changes in (A) the 1-day study groups and (B) the 7-day study groups
